Relations of Homo sapiens LMTK3 in HumanCyc, through Pathway Commons
The pairs below are inferred automatically from reactions and complexes. Any citations are for those, not for the pair itself.

LMTK3 catalyses a step that follows the step catalysed by OGA [PMID 11788610].